Causal activity model. Organism: Homo sapiens.

1. DNA-binding transcription repressor activity, RNA polymerase II-specific, enabled by ZNF652 [direct assay: PMID 18456661]
   input: TCF12 [PMID 18456661]
   occurs in: nucleus [PMID 18456661]
   part of: negative regulation of transcription by RNA polymerase II [PMID 18456661]
   directly positively regulates (+) step 2 (CBFA2T3 transcription corepressor activity) [direct assay: PMID 18456661]
2. transcription corepressor activity, enabled by CBFA2T3 [direct assay: PMID 18456661]
   input: TCF12 [PMID 18456661]
   occurs in: nucleus [PMID 18456661]
   part of: negative regulation of transcription by RNA polymerase II [PMID 18456661]
   indirectly negatively regulates (-) step 3 (TCF12 DNA-binding transcription activator activity, RNA polymerase II-specific) [direct assay: PMID 18456661]
3. DNA-binding transcription activator activity, RNA polymerase II-specific, enabled by TCF12 [direct assay: PMID 11802795]
   occurs in: nucleus [PMID 21828274]
   part of: positive regulation of transcription by RNA polymerase II (part of nervous system development) [PMID 11802795]

Gene products: CBFA2T3, TCF12, ZNF652

Model: ZNF652 and CBFA2T3 repress expression of TCF12 (Human).